a C21-steroid + reduced [NADPH--hemoprotein reductase] + O2 = a 21-hydroxy-C21-steroid + oxidized [NADPH--hemoprotein reductase] + H2O + H(+)
Rhea reaction RHEA:65612

Left side:
- a C21-steroid [C21-steroid]: CHEBI:61313; formula C21H36, charge 0; SMILES CCC1CCC2C3CCC4CCCCC4(C)C3CCC12C
- reduced [NADPH--hemoprotein reductase]: GENERIC:11964; reactive part FMNH2 (CHEBI:57618)
- O2 [dioxygen]: CHEBI:15379; formula O2, charge 0; SMILES O=O
Right side:
- a 21-hydroxy-C21-steroid [21-hydroxy-C21-steroid]: CHEBI:138142; formula C21H36O, charge 0; SMILES CC12CCCCC1CCC1C2CCC2(C)C(CCO)CCC12
- oxidized [NADPH--hemoprotein reductase]: GENERIC:11965; reactive part FMN (CHEBI:58210)
- H2O [water]: CHEBI:15377; formula H2O, charge 0; SMILES O
- H(+) [hydron]: CHEBI:15378; formula H, charge 1; SMILES [H+]
Reaction SMILES (left to right): CCC1CCC2C3CCC4CCCCC4(C)C3CCC12C.CC1=C(C)C=C2C(=C1)NC1=C(NC(=O)NC1=O)N2C[C@H](O)[C@H](O)[C@H](O)COP(=O)([O-])[O-].O=O>>CC12CCCCC1CCC1C2CCC2(C)C(CCO)CCC12.CC1=C(C)C=C2C(=C1)/N=C1/C(=O)[N-]C(=O)N=C1N2C[C@H](O)[C@H](O)[C@H](O)COP(=O)([O-])[O-].[H]O[H].[H+]
Status: approved, chemically balanced.
Gene Ontology function: GO:0004509 steroid 21-monooxygenase activity
Cross-references: MetaCyc STEROID-21-MONOOXYGENASE-RXN; KEGG R02130
General form of 2 reaction(s):
- progesterone + reduced [NADPH--hemoprotein reductase] + O2 = 21-hydroxyprogesterone + oxidized [NADPH--hemoprotein reductase] + H2O + H(+) (RHEA:50304)
- 17alpha-hydroxyprogesterone + reduced [NADPH--hemoprotein reductase] + O2 = 11-deoxycortisol + oxidized [NADPH--hemoprotein reductase] + H2O + H(+) (RHEA:50308)

Literature: PMID:13031650, PMID:16597434, PMID:25855791, PMID:13416221, PMID:6767716, PMID:14934270, PMID:14568563
